Curated chemical-gene interactions, Comparative Toxicogenomics Database
Organism: Gallus gallus

The compound results in increased expression of protein:
- HMOX1 (PMID 35051378)

The compound results in increased expression of mRNA:
- SOD1 (PMID 35051378)

Interactions in context:
- the compound promotes the reaction [[bisphenol A co-treated with Sodium Selenite deficiency] results in increased expression of ATG5 protein] (PMID 37683847)
- [the compound co-treated with Arsenic Trioxide] results in increased expression of BAK1 mRNA (PMID 35051378)
- the compound inhibits the reaction [Arsenic Trioxide results in increased expression of BAX protein] (PMID 35051378)
- the compound inhibits the reaction [[bisphenol A co-treated with Sodium Selenite deficiency] results in increased expression of BAX mRNA] (PMID 37683847)
- the compound inhibits the reaction [[bisphenol A co-treated with Sodium Selenite deficiency] results in increased expression of BAX protein] (PMID 37683847)
- [the compound co-treated with Arsenic Trioxide] results in increased expression of BCL2 mRNA (PMID 35051378)
- the compound inhibits the reaction [Arsenic Trioxide results in increased expression of BCL2 protein] (PMID 35051378)
- the compound inhibits the reaction [[bisphenol A co-treated with Sodium Selenite deficiency] results in decreased expression of BCL2 mRNA] (PMID 37683847)
- the compound inhibits the reaction [[bisphenol A co-treated with Sodium Selenite deficiency] results in decreased expression of BCL2 protein] (PMID 37683847)
- the compound inhibits the reaction [Arsenic Trioxide results in increased cleavage of CASP3 protein] (PMID 35051378)
- the compound inhibits the reaction [[bisphenol A co-treated with Sodium Selenite deficiency] results in increased expression of CASP3 mRNA] (PMID 37683847)
- the compound inhibits the reaction [[bisphenol A co-treated with Sodium Selenite deficiency] results in increased expression of CASP3 protein] (PMID 37683847)
- [the compound co-treated with Arsenic Trioxide] results in increased expression of CASP8 mRNA (PMID 35051378)
- [the compound co-treated with Arsenic Trioxide] results in decreased expression of CASP9 mRNA (PMID 35051378)
- the compound inhibits the reaction [[bisphenol A co-treated with Sodium Selenite deficiency] results in increased expression of CASP9 mRNA] (PMID 37683847)
- the compound inhibits the reaction [[bisphenol A co-treated with Sodium Selenite deficiency] results in increased expression of CASP9 protein] (PMID 37683847)
- the compound inhibits the reaction [[bisphenol A co-treated with Sodium Selenite deficiency] results in increased expression of CYCS mRNA] (PMID 37683847)
- the compound inhibits the reaction [[bisphenol A co-treated with Sodium Selenite deficiency] results in increased expression of CYCS protein] (PMID 37683847)
- the compound promotes the reaction [Arsenic Trioxide results in increased expression of HMOX1 protein] (PMID 35051378)
- the compound promotes the reaction [[bisphenol A co-treated with Sodium Selenite deficiency] results in increased expression of PINK1 mRNA] (PMID 37683847)
- the compound promotes the reaction [[bisphenol A co-treated with Sodium Selenite deficiency] results in increased expression of PINK1 protein] (PMID 37683847)
- the compound promotes the reaction [[bisphenol A co-treated with Sodium Selenite deficiency] results in increased expression of PRKN mRNA] (PMID 37683847)
- the compound promotes the reaction [[bisphenol A co-treated with Sodium Selenite deficiency] results in increased expression of PRKN protein] (PMID 37683847)
- [the compound co-treated with Arsenic Trioxide] results in increased expression of SOD1 protein (PMID 35051378)
- the compound inhibits the reaction [Arsenic Trioxide results in increased expression of TMBIM1 mRNA] (PMID 35051378)

Effects on cell and tissue processes:
- the compound promotes the reaction [[Arsenic Trioxide affects glutathione metabolic process] which results in increased abundance of Glutathione], in Embryo, Nonmammalian, Hepatocytes, Cells, Cultured, Intracellular Space (PMID 35051378)
- the compound promotes the reaction [[Arsenic Trioxide affects glutathione metabolic process] which results in increased abundance of Glutathione Disulfide], in Embryo, Nonmammalian, Hepatocytes, Cells, Cultured, Intracellular Space (PMID 35051378)
- the compound inhibits the reaction [Arsenic Trioxide results in increased lactate dehydrogenase activity], in Embryo, Nonmammalian, Hepatocytes, Cells, Cultured (PMID 35051378)
- the compound inhibits the reaction [Arsenic Trioxide results in increased L-aspartate:2-oxoglutarate aminotransferase activity], in Embryo, Nonmammalian, Hepatocytes, Cells, Cultured (PMID 35051378)
- the compound inhibits the reaction [[Arsenic Trioxide affects lipid catabolic process] which results in increased abundance of Malondialdehyde], in Embryo, Nonmammalian, Hepatocytes, Cells, Cultured, Intracellular Space (PMID 35051378)
- the compound inhibits the reaction [[bisphenol A co-treated with Sodium Selenite deficiency] results in increased positive regulation of apoptotic process], in Brain, Neurons, Cells, Cultured (PMID 37683847)
- the compound affects reactive oxygen species metabolic process, in Embryo, Nonmammalian, Hepatocytes, Cells, Cultured, Intracellular Space (PMID 35051378)
- [the compound affects reactive oxygen species metabolic process] which results in increased abundance of Reactive Oxygen Species, in Embryo, Nonmammalian, Hepatocytes, Cells, Cultured, Intracellular Space (PMID 35051378)
- the compound inhibits the reaction [[Arsenic Trioxide affects reactive oxygen species metabolic process] which results in increased abundance of Reactive Oxygen Species], in Embryo, Nonmammalian, Hepatocytes, Cells, Cultured, Intracellular Space (PMID 35051378)

Compound: Sirolimus (MeSH D020123)
